MYBL2 (v-myb myeloblastosis viral oncogene homolog (avian)-like 2)
Signalling relations curated in SPIKE. Organism: Homo sapiens.

Upstream: E2F2 activates (+) MYBL2 by transcription regulation. CDTYPE:UNKNOWN_TRANSITION
CELLDESIGNER_TYPE: TRANSCRIPTIONGenerated from Curie catalysis cre1038 and reaction (re1038) [Calzone 2008, PMID 18319725]
Upstream: E2F1 inhibits (-) MYBL2 by transcription regulation. Generated from Curie catalysis cre964 and reaction () [Calzone 2008, PMID 18319725]
Upstream: E2F3 inhibits (-) MYBL2 by transcription regulation. Generated from Curie catalysis cre1073 and reaction (re1073) [Calzone 2008, PMID 18319725]
Upstream: E2F3 activates (+) MYBL2 by transcription regulation. Generated from Curie catalysis cre1072 and reaction (re1072) [Calzone 2008, PMID 18319725]
Upstream: E2F4 inhibits (-) MYBL2 by transcription regulation [Lam 1993, PMID 8334989]
Upstream: SCF inhibits (-) MYBL2 by ubiquitination [Charrasse 2000, PMID 10871850]
Upstream: E2F1-3 activates (+) MYBL2 by transcription regulation [Zhu 2004, PMID 15510213]
Upstream: CycA-Cdk2 activates (+) MYBL2 by phosphorylation [Bartsch 1999, PMID 10095772] [Ziebold 1997, PMID 9094315]
Upstream: E2F1 activates (+) MYBL2 by transcription regulation [Hanada 2006, PMID 16299810]
Downstream: MYBL2 activates (+) CCNB1 by transcription regulation [Zhu 2004, PMID 15510213]
Downstream: MYBL2 activates (+) CDK1 by transcription regulation [Zhu 2004, PMID 15510213]
Interacts with: E2F4 (IP) [PMID 17159899]; HDAC2 (IP) [PMID 17159899]; E2F3 (IP) [PMID 17159899]; RBL1 (IP) [PMID 16189514]; UBB (IP) [PMID 16189514]; CCNA1 (IP) [PMID 16189514]; CDC34 (IP) [PMID 16189514]; ZNF622 (IP) [PMID 16189514]; LIN54 (IP) [PMID 19725879]; LIN9 (IP) [PMID 17159899]; SKP2 (IP) [PMID 16189514]